Tobramycin biosynthesis in Streptoalloteichus tenebrarius (strain ATCC 17920 / DSM 40477 / JCM 4838 / CBS 697.72 / NBRC 16177 / NCIMB 11028 / NRRL B-12390 / A12253. 1 / ISP 5477) (Streptomyces tenebrarius)

Class: Antibiotic biosynthesis

Member: 2-deoxy-scyllo-inosose synthase, gene tbmA, UniProt Q2MF16, EC 4.2.3.124
  D-glucose 6-phosphate = 2-deoxy-L-scyllo-inosose + phosphate [RHEA:33071]
  Cofactors: NAD(+), Co(2+)
  Function: Catalyzes the intramolecular carbocycle formation from D-glucose-6-phosphate to 2-deoxy-scyllo-inosose (DOI).
Member: L-glutamine:2-deoxy-scyllo-inosose aminotransferase, gene tbmB, UniProt Q2MF17, EC 2.6.1.100, 2.6.1.101
  2-deoxy-L-scyllo-inosose + L-glutamine = 2-deoxy-scyllo-inosamine + 2-oxoglutaramate [RHEA:34147]
  3-amino-2,3-dideoxy-scyllo-inosose + L-glutamine = 2-deoxystreptamine + 2-oxoglutaramate [RHEA:34151]
  Cofactors: pyridoxal 5'-phosphate
  Function: Catalyzes the PLP-dependent transamination of 2-deoxy-scyllo-inosose (2-DOI) to form 2-deoxy-scyllo-inosamine (2-DOIA) using L-glutamine as the amino donor. Also catalyzes the transamination of 3-amino-2,3-dideoxy-scyllo-inosose (keto-2-DOIA) into 2-deoxystreptamine (2-DOS).
Member: 2-deoxy-scyllo-inosamine dehydrogenase, gene tobE, UniProt Q2MF22, EC 1.1.1.329
  2-deoxy-scyllo-inosamine + NADP(+) = 3-amino-2,3-dideoxy-scyllo-inosose + NADPH + H(+) [RHEA:33879]
  2-deoxy-scyllo-inosamine + NAD(+) = 3-amino-2,3-dideoxy-scyllo-inosose + NADH + H(+) [RHEA:33883]
  Cofactors: Zn(2+)
Member: Putative L-glutamine:3-amino-2,3-dideoxy-scyllo-inosose aminotransferase, gene tobS2, UniProt Q2MF12, EC 2.6.1.101
  3-amino-2,3-dideoxy-scyllo-inosose + L-glutamine = 2-deoxystreptamine + 2-oxoglutaramate [RHEA:34151]
  Cofactors: pyridoxal 5'-phosphate
  Function: Catalyzes the transamination of 3-amino-2,3-dideoxy-scyllo-inosose (amino-DOI) into 2-deoxystreptamine (DOS).
Member: nebramycin 5' synthase, gene tobZ, UniProt Q70IY1, EC 6.1.2.2
  tobramycin + carbamoyl phosphate + ATP + H2O => nebramycin 5' + AMP + phosphate + diphosphate + H(+) [RHEA:42096] PMID:22383337
  kanamycin A + carbamoyl phosphate + ATP + H2O => 6''-O-carbamoylkanamycin A + AMP + phosphate + diphosphate + H(+) [RHEA:42100] PMID:22383337
  carbamoyl phosphate + ATP + H2O => carbamoyl adenylate + phosphate + diphosphate [RHEA:36375] PMID:22383337
  tobramycin + carbamoyl adenylate => nebramycin 5' + AMP + H(+) [RHEA:36383] PMID:22383337
  carbamoyl adenylate + kanamycin A => 6''-O-carbamoylkanamycin A + AMP + H(+) [RHEA:36387] PMID:22383337
  Cofactors: Fe(2+)
  Regulation: ADP inhibits the formation of nebramycin 5'.
  Function: TobZ is involved in the biosynthesis of the 2-deoxystreptamine-containing aminoglycoside antibiotics such as nebramycin 5 and 6-O-carbamoylkanamycin. Catalyzes the hydrolysis of carbamoyl phosphate and its subsequent adenylation by ATP to yield O-carbamoyladenylate. Then it catalyzes the transfer of the carbamoyl moiety from O-carbamoyladenylate to the tobramycin 6-hydroxy group to yield nebramycin 5'. It catalyzes the same reaction with kanamycin A. These reactions are considerably slower in the presence of deoxy-ATP.
